ST3GAL4 (Homo sapiens): relations recorded in HumanCyc
The pairs below are inferred automatically from reactions and complexes. Any citations are for those, not for the pair itself.

ST3GAL4 catalyses a step that follows the step catalysed by CMAS [PMID 7901202].
ST3GAL4 catalyses a step that precedes the step catalysed by CMPK1 [PMID 7901202, 11912132]; CMPK2 [PMID 7901202].